Disease: Peripheral neuropathy, myopathy, hoarseness, and hearing loss
KEGG disease H02817
Category: Nervous system disease

Peripheral neuropathy, myopathy, hoarseness, and hearing loss (PNMHH) is a rare autosomal dominant neuromuscular disorder with complex phenotypes. A mutation in MYH14 gene, which encodes a member of the nonmuscle myosin heavy-chain II family, has been reported in the families of this disease.

Genes
- MYH14 (myosin heavy chain 14)

Pathways
- IGSF CAM signaling (hsa04517)

Networks
- IgSF CAM signaling (nt06546)

Classification
- Human diseases in ICD-11 classification > 08 Diseases of the nervous system > Disorders of nerve root, plexus or peripheral nerves > Hereditary neuropathy > 8C20  Hereditary motor and sensory neuropathy
- Pathway-based classification of diseases > Cellular processes > nt06546  IgSF CAM signaling

Cross-references
- ICD-11: 8C20.Y
- OMIM: 614369

References
- Choi BO et al. A complex phenotype of peripheral neuropathy, myopathy, hoarseness, and hearing loss is linked to an autosomal dominant mutation in MYH14. Hum Mutat 32:669-77 (2011) doi:10.1002/humu.21488
- Kwon HM et al. Wide Phenotypic Spectrum of PNMHH Patients With p.R941L Mutation in MYH14. J Clin Neurol 18:238-240 (2022) doi:10.3988/jcn.2022.18.2.238
